16S rRNA (adenine1518-N6/adenine1519-N6)-dimethyltransferase
KEGG ortholog K02528
Symbol: ksgA
EC: 2.1.1.182

Reactions catalysed
  2 S-Adenosyl-L-methionine + Adenine in rRNA <=> 2 S-Adenosyl-L-homocysteine + N6-Dimethyladenine in rRNA (R10716)

Functional classification
  KEGG Orthology (KO) > Brite Hierarchies > Protein families: genetic information processing > Ribosome biogenesis
  Enzymes > 2. Transferases > 2.1  Transferring one-carbon groups > 2.1.1  Methyltransferases > 2.1.1.182  16S rRNA (adenine1518-N6/adenine1519-N6)-dimethyltransferase
  Ribosome biogenesis > Prokaryotic type > rRNA modification factors > 16S rRNA modification factors

Genes in model organisms
  Escherichia coli K-12 MG1655: rsmA
  Bacillus subtilis subsp. subtilis 168: ksgA
  Mycobacterium tuberculosis H37Rv: ksgA
  Pseudomonas aeruginosa PAO1: ksgA
  Synechocystis sp. PCC 6803: ksgA

Cross-references
  COG: COG0030
  GO: 0052908

References
  van Buul CP and van Knippenberg PH. Nucleotide sequence of the ksgA gene of Escherichia coli: comparison of methyltransferases effecting dimethylation of adenosine in ribosomal RNA. Gene 38:65-72 (1985) PMID:3905517
  Formenoy LJ et al. Methylation of the conserved A1518-A1519 in Escherichia coli 16S ribosomal RNA by the ksgA methyltransferase is influenced by methylations around the similarly conserved U1512.G1523 base pair in the 3' terminal hairpin. Biochimie 76:1123-8 (1994) PMID:7538324
  Pulicherla N et al. Structural and functional divergence within the Dim1/KsgA family of rRNA methyltransferases. J Mol Biol 391:884-93 (2009) doi:10.1016/j.jmb.2009.06.015
